Pathway figure: Illustration of the major metabolic pathways for the biosynthesis of domoic acid (DA)
Paper: Transcriptomic responses to grazing reveal the metabolic pathway leading to the biosynthesis of domoic acid and highlight different defense strategies in diatoms. Sara Harðardóttir, et al. BMC Mol Biol. 2019;20:7. PMC6390554, F3

Caption: Illustration of the major metabolic pathways for the biosynthesis of domoic acid (DA). The precursor of the C10 isoprenoid can either arise via the mevalonate (MEV) pathway that is located in the cytosol and/or an alternative route in the plastid, the methyl-erythritol phosphate metabolic (MEP) pathway. The tricarboxylic acid is proposedly derived from l-glutamate. The green arrow indicates where genes are upregulated when Pseudo-nitzschia is triggered to produce DA, the assigned enzymes are highlighted bold green, number of replicates = 3. Mean fold change (FC) and adjusted P values as well EC numbers for the enzymes and are given in Table
